# calpain, small subunit 1
KEGG ortholog K08583
Symbol: CAPNS1, CAPN4

Pathways
- Shigellosis (map05131)

Diseases
- Primary pulmonary hypertension (H01619)
- Pulmonary arterial hypertension (H01621)

Functional classification
- KEGG Orthology (KO) > Brite Hierarchies > Protein families: metabolism > Peptidases and inhibitors
- Peptidases and inhibitors > Cysteine peptidases > Family C2: calpain family

Genes in model organisms
- Homo sapiens (human): CAPNS1
- Mus musculus (house mouse): Capns1
- Rattus norvegicus (rat): Capns1
- Danio rerio (zebrafish): capns1a, capns1b

Cross-references
- GO: 0004198

References
- Ohno S et al. Nucleotide sequence of a cDNA coding for the small subunit of human calcium-dependent protease. Nucleic Acids Res 14:5559 (1986) PMID:3016651
